Candidate Homo sapiens genes, from OCR of the figure and alias matching: STAT1, PMEPA1, PATZ1

Caption: A working model of the PATZ1/CTCF‐ZBTB20‐PMEPA1‐p38‐STAT1 oncogenic axis. In normal melanocytes, CTCF binding facilitates the formation of a chromatin loop between enhancers and the ZBTB20 promoter, maintaining ZBTB20 expression, which represses PMEPA1 and inhibits p38‐STAT1 signaling. In melanoma, aberrant PATZ1 overexpression competitively displaces CTCF, leading to the collapse of the chromatin loop, epigenetic silencing of ZBTB20, and consequent derepression of PMEPA1. Elevated PMEPA1 activates the p38‐STAT1 signaling pathway, ultimately driving melanoma progression
Paper: Dysregulation of the PATZ1/CTCF Balance Silences ZBTB20 to Drive Melanoma Progression. Chaowei Deng, et al. Adv Sci (Weinh). 2026 May;13(26). PMC13159142, F9
Pathway figure: Working model of the PATZ1/CTCF‐ZBTB20‐PMEPA1‐p38‐STAT1 oncogenic axis
